Pathway figure: Recent advances in cancer immunotherapy: Modulation of tumor microenvironment by Toll-like receptor ligands
Paper: Recent advances in cancer immunotherapy: Modulation of tumor microenvironment by Toll-like receptor ligands. Leila Rostamizadeh, et al. Bioimpacts. 2022;12(3):261-290. PMC9124882, F2
Possible Homo sapiens genes, matched automatically to the figure's text: TLR7, TRAF6, IRF7, TLR9, TLR3, MYD88, IL6, TLR4, IRF3

Caption: Upon TLRs stimulation, the downstream signaling pathways are activated leading to the initiation of adaptive immune responses. TLRs are found on the immune cells including DCs, macrophages, granulocytes, T and B cells, NK cells, and mast cells as well as endothelial, epithelial, and cancer cells. , Stimulation of TLRs on immune cells results in the activation of nuclear factor-kappa B (NF-κB), mitogen-activated protein kinase (MAPK), and phosphatidylinositol 3-kinase/protein kinase B (PI3K/Akt) signaling pathway (). , The stimulation of these signaling pathways leads to an up-regulation of genes encoding IFN-I, a variety of pro-inflammatory cytokines such as tumor necrosis factor-α (TNF-α), IL-1, IL-6, and IL-12, co-stimulatory molecules (CD40, CD80, and CD86), chemokines (C-C motif chemokine ligand 2 (CCL2), CCL3, and CCL4) as well as anti-inflammatory factors such as IL-10, prostaglandin E2 (PGE2), and cyclooxygenase-2 (COX-2). These released factors trigger maturation and activation of innate immune cells (DCs, phagocytes, and NK cells) and adaptive immune cells (Teff and antigen-specific B-cells) leading to an inflammatory environment. Each TLR has a distinctive pattern of cellular expression and cytokine induction based on its role in recognizing various types of pathogens. , Indeed, the specific functions of each TLR vary according to the kind of ligand and cell. Depending on the type of involving TLR ligand, the response can have anti-or pro-tumor effects. ,, Besides, recent researches have reported that expression and regulation patterns of TLRs, as well as TLRs genetic polymorphisms, are involved in the outcomes of TLR treatment. Therefore, personalized TLRs therapy has been investigated in many cancers such as colorectal cancer (CRC). On the other hand, several studies have shown that TLRs are expressed on different cancer cells, such as lung cancer, colorectal cancer, ovarian cancer, bladder cancer, melanomas, and renal cell cancer cells. Stimulation of TLRs on tumor cells can directly induce cancer cell death through apoptosis, autophagy, and necroptosis.
